superpathway of plastoquinol biosynthesis (MetaCyc pathway)

5 reactions in ModelSEED biochemistry, ordered through shared intermediates.

1. 2-Oxoglutarate + L-Tyrosine <=> L-Glutamate + p-hydroxyphenylpyruvate
  L-tyrosine:2-oxoglutarate aminotransferase, rxn00527; EC 2.6.1.1, 2.6.1.5, 2.6.1.57, 2.6.1.9; dG'0 0.1 +/- 0.0 kcal/mol (openTECR)
2. O2 + p-hydroxyphenylpyruvate => CO2 + Homogentisate
  4-Hydroxyphenylpyruvate:oxygen oxidoreductase (hydroxylating,decarboxylating), rxn01827; EC 1.13.11.27
3. H+ + Homogentisate + Solanesyl diphosphate => CO2 + PPi + 2-Methyl-6-solanyl-1,4-benzoquinol
  all-trans-nonaprenyl-diphosphate:homogentisate nonaprenyltransferase (decarboxylating), rxn14085; EC 2.5.1.-, 2.5.1.117
4. S-Adenosyl-L-methionine + 2-Methyl-6-solanyl-1,4-benzoquinol <=> S-Adenosyl-homocysteine + H+ + Plastoquinol-9
  RXN-2762.c, rxn23805; EC 2.1.1.-
5. 7 Isopentenyldiphosphate + Geranyldiphosphate => 7 PPi + Solanesyl diphosphate
  geranyl-diphosphate:isopentenyl-diphosphate transtransferase (adding 7 isopentenyl units), rxn16110; EC 2.5.1.84

Classes: Plastoquinol Biosynthesis; Quinol and Quinone Biosynthesis; Cofactor, Prosthetic Group, Electron Carrier, and Vitamin Biosynthesis

Contains: 4-hydroxyphenylpyruvate biosynthesis; nonaprenyl diphosphate biosynthesis I; plastoquinol-9 biosynthesis I